Regulon: MtlR regulon
Species: Streptococcus mutans UA159
Database: RegPrecise 3
Biological process: Mannitol utilization
Effector: MtlA, mannitol-specific enzyme IICB PTS component; HPr, phosphocarrier protein
Regulator family: BglG
Regulator locus tag: SMU.1184c
Regulog: MtlR - Streptococcaceae
Regulator type: Transcription factor
Regulation mode: activator
Size: 4 genes in 1 operons
Method: comparative genomics reconstruction; positions are relative to the first gene's start codon

Regulated operons:
- mtlA-mtlR-mtlF-mtlD. Site: TTTGGCAAAACTTTTGTGCCAAA at -149 (score 6.6). Genes: mtlA (SMU.1185): PTS system, mannitol-specific IIB component (EC 2.7.1.69) / PTS system, mannitol-specific IIC component (EC 2.7.1.69); mtlR (SMU.1184c): Mannitol utilization transcription activator MtlR, BglG family; mtlF (SMU.1183): PTS system, mannitol-specific IIA component (EC 2.7.1.69); mtlD (SMU.1182): Mannitol-1-phosphate 5-dehydrogenase (EC 1.1.1.17).
